MNXR118902: reaction in the MetaNetX namespace

Reaction: UDP-2-acetamido-2,6-dideoxy-beta-L-talose (MNXM1100372) + NAD(P) (MNXM137) = UDP-2-acetamido-2,6-dideoxy-beta-L-lyxo-hex-4-ulose (MNXM1100712) + NAD(P)H (MNXM162231)
Not balanced or not checked.

The same reaction in each source database:
- MetaCyc RXN-14760: UDP-N-acetyl-beta-L-pneumosamine + NAD(P)+ <= UDP-2-acetamido-2,6-dideoxy-beta-L-lyxo-4-hexulose + NAD(P)H + H+
- ModelSEED rxn44590: NAD-P-OR-NOP + UDP-2-acetamido-2,6-dideoxy-beta-L-talose = H+ + NADH-P-OR-NOP + UDP-2-acetamido-2,6-dideoxy-beta-L-lyxo-4-hexulose
